GRIK1-GRIK5 complex
Homo sapiens, CORUM

The kainate receptor family is comprised of the GluR5, GluR6, GluR7, KA1 and KA2 receptor subunits. Native kainate receptors form ion channels from homomeric and heteromeric combinations of these five receptor subunits (PMID: 15033339).

Synonyms: GLUR5-KA2 complex
Functions: glutamate-gated receptor activity; kainate selective glutamate receptor activity; kainate selective glutamate receptor complex
Drugs: Topiramate is an FDA-approved GRIK5 inhibitor employed as an antiepileptic drug and is used to manage seizures and prevent migraines (PMID: 34872356). It reduces membrane depolarization by AMPA/Kainate receptors. The efficacy of topiramate in migraine is likely due to inhibitory effects on the AMPA and kainate subtypes of glutamate receptors and, to a lesser extent, voltage-gated calcium channels (PMID: 32119417). Topiramate was also found to alter the gut microbiome to aid in its anti-seizure effect (PMID: 37942078).
Cell line: HEK293 cells
Purification: affinity technology
Reference: PMID 15033339

Subunits (2):
- GRIK5 (glutamate ionotropic receptor kainate type subunit 5): Glutamate receptor ionotropic, kainate 5
- GRIK1 (glutamate ionotropic receptor kainate type subunit 1): Glutamate receptor ionotropic, kainate 1
